MNXR96760: Cellobiose transport (transport mechanism unknown - evidence from biolog data)

Reaction: D-cellobiose [side 1] = D-cellobiose [side 2]
Mass and charge balanced. Transport between compartments.
Compounds:
- D-cellobiose (MNXM726888; chebi:17057), C12H22O11, charge 0, SMILES OC[C@H]1O[C@@H](O[C@H]2[C@H](O)[C@@H](O)C(O)O[C@@H]2CO)[C@H](O)[C@@H](O)[C@@H]1O

The same reaction in each source database:
- BiGG CELLB_Et (Cellobiose transport (transport mechanism unknown - evidence from biolog data)): Cellobiose [cytosol] = Cellobiose [extracellular]
- BiGG CLBtex (Cellobiose transport transport via diffusion extracellular to periplasm): Cellobiose [periplasm] = Cellobiose [extracellular]
- BiGG CLBtpp (Cellobiose transport via permease): Cellobiose [cytosol] = Cellobiose [periplasm]
- BiGG EX_cellb_e (Cellobiose exchange): Cellobiose [model boundary] = Cellobiose [extracellular]
- ModelSEED rxn30253 (cellobiose transport (extracellular to periplasm); CELBtex; cellobiose transport): CELB [inside] = CELB [outside]
